Organism: Homo sapiens

Ligands in cell-cell communication lists:
1. OSM (Oncostatin-M): listed by CellChatDB v2, CellPhoneDB v5, ICELLNET v2; OSM signalling; secreted signaling; KEGG: hsa04060; Signaling by Oncostatin-M precursor; ligand-receptor; Cytokine: type 1; PMID 9143707

Receptor: OSMR+IL6ST